# References for The Selenoprotein P Receptor (SelP-Receptor) Family (TC 9.B.87)

and Thevenod F. (2010). Catch me if you can! Novel aspects of cadmium transport in mammalian cells. Biometals. 23(5):857-75.
Adachi, H. and M. Tsujimoto. (2002). FEEL-1, a novel scavenger receptor with in vitro bacteria-binding and angiogenesis-modulating activities. J. Biol. Chem. 277: 34264-34270.
Afridi, T.U.K., A. Fatima, H.S. Satti, Z. Akram, I.K. Yousafzai, W.B. Naeem, N. Fatima, A. Ali, Z. Iqbal, A. Khan, M. Shahzad, C. Liu, M. Toft, F. Zhang, M. Tariq, E.E. Davis, and T.N. Khan. (2024). Exome sequencing in four families with neurodevelopmental disorders: genotype-phenotype correlation and identification of novel disease-causing variants in VPS13B and RELN. Mol. Genet. Genomics 299: 55.
Al-Akhrass, H., J.R.W. Conway, A.S.A. Poulsen, I. Paatero, J. Kaivola, A. Padzik, O.M. Andersen, and J. Ivaska. (2021). A feed-forward loop between SorLA and HER3 determines heregulin response and neratinib resistance. Oncogene 40: 1300-1317.
Andersen, O.M., J. Reiche, V. Schmidt, M. Gotthardt, R. Spoelgen, J. Behlke, C.A. von Arnim, T. Breiderhoff, P. Jansen, X. Wu, K.R. Bales, R. Cappai, C.L. Masters, J. Gliemann, E.J. Mufson, B.T. Hyman, S.M. Paul, A. Nykjaer, and T.E. Willnow. (2005). Neuron.al sorting protein-related receptor sorLA/LR11 regulates processing of the amyloid precursor protein. Proc. Natl. Acad. Sci. USA 102: 13461-13466.
Bachmann, A., M. Schneider, E. Theilenberg, F. Grawe, and E. Knust. (2001). Drosophila Stardust is a partner of Crumbs in the control of epithelial cell polarity. Nature 414: 638-643.
Banerji, S., J. Ni, S.X. Wang, S. Clasper, J. Su, R. Tammi, M. Jones, and D.G. Jackson. (1999). LYVE-1, a new homologue of the CD44 glycoprotein, is a lymph-specific receptor for hyaluronan. J. Cell Biol. 144: 789-801.
Basha, S., B. Jin-Smith, C. Sun, and L. Pi. (2023). The SLIT/ROBO Pathway in Liver Fibrosis and Cancer. Biomolecules 13:.
Bhagavatula, S. and E. Knust. (2021). A putative stem-loop structure in is required for mRNA localisation in epithelia and germline cells. J Cell Sci 134:.
Brecht, S., V.B. Carruthers, D.J. Ferguson, O.K. Giddings, G. Wang, U. Jakle, J.M. Harper, L.D. Sibley, and D. Soldati. (2001). The toxoplasma micronemal protein MIC4 is an adhesin composed of six conserved apple domains. J. Biol. Chem. 276: 4119-4127.
Brose, K., K.S. Bland, K.H. Wang, D. Arnott, W. Henzel, C.S. Goodman, M. Tessier-Lavigne, and T. Kidd. (1999). Slit proteins bind Robo receptors and have an evolutionarily conserved role in repulsive axon guidance. Cell 96: 795-806.
Brütsch, R., S.S. Liebler, J. Wüstehube, A. Bartol, S.E. Herberich, M.G. Adam, A. Telzerow, H.G. Augustin, and A. Fischer. (2010). Integrin cytoplasmic domain-associated protein-1 attenuates sprouting angiogenesis. Circ Res 107: 592-601.
Cai, K., X. Zhang, and X.C. Bai. (2022). Cryo-electron Microscopic Analysis of Single-Pass Transmembrane Receptors. Chem Rev. [Epub: Ahead of Print]
Chan, Y.H., F.C. Tsai, G.J. Chang, Y.J. Lai, S.H. Chang, W.J. Chen, and Y.H. Yeh. (2023). CD44 regulates Epac1-mediated β-adrenergic-receptor-induced Ca-handling abnormalities: implication in cardiac arrhythmias. J Biomed Sci 30: 55.
Cheng, L., S. Zhang, F. Shang, Y. Ning, Z. Huang, R. He, J. Sun, and S. Dong. (2021). Emodin Improves Glucose and Lipid Metabolism Disorders in Obese Mice Activating Brown Adipose Tissue and Inducing Browning of White Adipose Tissue. Front Endocrinol (Lausanne) 12: 618037.
Chiu, D.C., Y.T. Cho, H. Lin, and J.M. Baskin. (2025). Photoaffinity Labeling Reveals a Role for the Unusual Triply Acylated Phospholipid -Acylphosphatidylethanolamine in Lactate Homeostasis. J. Am. Chem. Soc. [Epub: Ahead of Print]
Costa Mendonça-Natividade, F., C. Duque Lopes, R. Ricci-Azevedo, A. Sardinha-Silva, C. Figueiredo Pinzan, A.C. Paiva Alegre-Maller, L. L Nohara, A. B Carneiro, A. Panunto-Castelo, I. C Almeida, and M.C. Roque-Barreira. (2019). Receptor Heterodimerization and Co-Receptor Engagement in TLR2 Activation Induced by MIC1 and MIC4 from. Int J Mol Sci 20:.
Crosby, H.A., P.F. Lalor, E. Ross, P.N. Newsome, and D.H. Adams. (2009). Adhesion of human haematopoietic (CD34+) stem cells to human liver compartments is integrin and CD44 dependent and modulated by CXCR3 and CXCR4. J Hepatol 51: 734-749.
daSilva, L.L., O. Foresti, and J. Denecke. (2006). Targeting of the plant vacuolar sorting receptor BP80 is dependent on multiple sorting signals in the cytosolic tail. Plant Cell 18: 1477-1497.
Davis, C.G., A. Elhammer, D.W. Russell, W.J. Schneider, S. Kornfeld, M.S. Brown, and J.L. Goldstein. (1986). Deletion of clustered O-linked carbohydrates does not impair function of low density lipoprotein receptor in transfected fibroblasts. J. Biol. Chem. 261: 2828-2838.
Ding, X., R. Fu, and F. Tian. (2020). De novo resonance assignment of the transmembrane domain of LR11/SorLA in E. coli membranes. J Magn Reson 310: 106639.
Eggert, S., C. Thomas, S. Kins, and G. Hermey. (2018). Trafficking in Alzheimer''s Disease: Modulation of APP Transport and Processing by the Transmembrane Proteins LRP1, SorLA, SorCS1c, Sortilin, and Calsyntenin. Mol Neurobiol 55: 5809-5829.
Faissner, A. (2023). Low-density lipoprotein receptor-related protein-1 (LRP1) in the glial lineage modulates neuronal excitability. Front Netw Physiol 3: 1190240.
Finkelshtein, D., A. Werman, D. Novick, S. Barak, and M. Rubinstein. (2013). LDL receptor and its family members serve as the cellular receptors for vesicular stomatitis virus. Proc. Natl. Acad. Sci. USA 110: 7306-7311.
Funaro, A., G.C. Spagnoli, M. Momo, W. Knapp, and F. Malavasi. (1994). Stimulation of T cells via CD44 requires leukocyte-function-associated antigen interactions and interleukin-2 production. Hum Immunol 40: 267-278.
Fyfe, J.C., M. Madsen, P. Højrup, E.I. Christensen, S.M. Tanner, A. de la Chapelle, Q. He, and S.K. Moestrup. (2004). The functional cobalamin (vitamin B12)-intrinsic factor receptor is a novel complex of cubilin and amnionless. Blood 103: 1573-1579.
Gan, L., T. Lu, Y. Lu, H. Song, J. Zhang, K. Zhang, S. Lu, X. Wu, F. Nie, S. Di, D. Han, F. Yang, W. Qin, and W. Wen. (2024). Endosialin-positive CAFs promote hepatocellular carcinoma progression by suppressing CD8 T cell infiltration. J Immunother Cancer 12:.
Gao, X.M., D.D. Zhang, C.C. Hou, C. Du, S.Y. Luo, and J.Q. Zhu. (2020). Developmental and mRNA transcript relative abundance pattern of vitellogenin receptors, LR8-/Lrp13, during ovarian development in the large yellow croaker (Larimichthys crocea). Anim Reprod Sci 213: 106271.
Glerup, S., D. Olsen, C.B. Vaegter, C. Gustafsen, S.S. Sjoegaard, G. Hermey, M. Kjolby, S. Molgaard, M. Ulrichsen, S. Boggild, S. Skeldal, A.N. Fjorback, J.R. Nyengaard, J. Jacobsen, D. Bender, C.R. Bjarkam, E.S. Sørensen, E.M. Füchtbauer, G. Eichele, P. Madsen, T.E. Willnow, C.M. Petersen, and A. Nykjaer. (2014). SorCS2 regulates dopaminergic wiring and is processed into an apoptotic two-chain receptor in peripheral glia. Neuron. 82: 1074-1087.
Glienke, J., A. Sturz, A. Menrad, and K.H. Thierauch. (2002). CRIM1 is involved in endothelial cell capillary formation in vitro and is expressed in blood vessels in vivo. Mech Dev 119: 165-175.
He, J., G. Xia, L. Yang, Z. Jiang, Y. Yang, Z. Huo, and C. Guo. (2022). Crim1 inhibits angiotensin II-induced hypertrophy and preserves Kv4.2 expression in cardiomyocytes. Iran J Basic Med Sci 25: 1201-1206.
Hogg, D.W., C.C. Casatti, D.D. Belsham, D. Baršytė-Lovejoy, and D.A. Lovejoy. (2022). Distal extracellular teneurin region (teneurin C-terminal associated peptide; TCAP) possesses independent intracellular calcium regulating actions, : A potential antagonist of corticotropin-releasing factor (CRF). Biochem Biophys Rep 32: 101397.
Hogg, D.W., M. Husić, D. Wosnick, T. Dodsworth, A.L. D''Aquila, and D.A. Lovejoy. (2019). Activity of the Carboxy-Terminal Peptide Region of the Teneurins and Its Role in Neuron.al Function and Behavior in Mammals. Front Neurosci 13: 581.
Huang, S. and S. Qian. (2022). Advances in otolith-related protein research. Front Neurosci 16: 956200.
Hung, C.H., X. Qiao, P.T. Lee, and M.G. Lee. (2004). Clathrin-dependent targeting of receptors to the flagellar pocket of procyclic-form Trypanosoma brucei. Eukaryot. Cell. 3: 1004-1014.
Iorio, J., C. Duranti, T. Lottini, E. Lastraioli, G. Bagni, A. Becchetti, and A. Arcangeli. (2020). K11.1 Potassium Channel and the Na/H Antiporter NHE1 Modulate Adhesion-Dependent Intracellular pH in Colorectal Cancer Cells. Front Pharmacol 11: 848.
Ishii, Y., O. Muta, T. Teshima, N. Hirasima, M. Odaka, T. Fushimi, Y. Fujii, and N. Osakabe. (2021). Repeated Oral Administration of Flavan-3-ols Induces Browning in Mice Adipose Tissues through Sympathetic Nerve Activation. Nutrients 13:.
Jensen, A.M.G., Y. Kitago, E. Fazeli, C.B. Vægter, S.A. Small, G.A. Petsko, and O.M. Andersen. (2023). Dimerization of the Alzheimer''s disease pathogenic receptor SORLA regulates its association with retromer. Proc. Natl. Acad. Sci. USA 120: e2212180120.
Jobst-Schwan, T., K.X. Knaup, R. Nielsen, T. Hackenbeck, M. Buettner-Herold, P. Lechler, S. Kroening, M. Goppelt-Struebe, U. Schloetzer-Schrehardt, B.G. Fürnrohr, R.E. Voll, K. Amann, K.U. Eckardt, E.I. Christensen, and M.S. Wiesener. (2013). Renal uptake of the antiapoptotic protein survivin is mediated by megalin at the apical membrane of the proximal tubule. Am. J. Physiol. Renal Physiol 305: F734-744.
Kim, J. and A.J. Ricci. (2022). In vivo real-time imaging reveals megalin as the aminoglycoside gentamicin transporter into cochlea whose inhibition is otoprotective. Proc. Natl. Acad. Sci. USA 119:.
Kinoshita, A., T. Shah, M.M. Tangredi, D.K. Strickland, and B.T. Hyman. (2003). The intracellular domain of the low density lipoprotein receptor-related protein modulates transactivation mediated by amyloid precursor protein and Fe65. J. Biol. Chem. 278: 41182-41188.
Klar, J., J. Schuster, T.N. Khan, M. Jameel, K. Mäbert, L. Forsberg, S.A. Baig, S.M. Baig, and N. Dahl. (2015). Whole exome sequencing identifies LRP1 as a pathogenic gene in autosomal recessive keratosis pilaris atrophicans. J Med Genet 52: 599-606.
Klassen, R.B., K. Crenshaw, R. Kozyraki, P.J. Verroust, L. Tio, S. Atrian, P.L. Allen, and T.G. Hammond. (2004). Megalin mediates renal uptake of heavy metal metallothionein complexes. Am. J. Physiol. Renal Physiol 287: F393-403.
Kole, M.J., J. Qian, M.P. Waase, T.L. Klassen, T.T. Chen, G.J. Augustine, and J.L. Noebels. (2015). Selective Loss of Presynaptic Potassium Channel Clusters at the Cerebellar Basket Cell Terminal Pinceau in Adam11 Mutants Reveals Their Role in Ephaptic Control of Purkinje Cell Firing. J. Neurosci. 35: 11433-11444.
Koppel, N., M.B. Friese, H.L. Cardasis, T.A. Neubert, and S.J. Burden. (2019). Vezatin is required for the maturation of the neuromuscular synapse. Mol. Biol. Cell 30: 2571-2583.
Kounnas, M.Z., R.E. Morris, M.R. Thompson, D.J. FitzGerald, D.K. Strickland, and C.B. Saelinger. (1992). The alpha 2-macroglobulin receptor/low density lipoprotein receptor-related protein binds and internalizes Pseudomonas exotoxin A. J. Biol. Chem. 267: 12420-12423.
Kozyraki, R., M. Kristiansen, A. Silahtaroglu, C. Hansen, C. Jacobsen, N. Tommerup, P.J. Verroust, and S.K. Moestrup. (1998). The human intrinsic factor-vitamin B12 receptor, cubilin: molecular characterization and chromosomal mapping of the gene to 10p within the autosomal recessive megaloblastic anemia (MGA1) region. Blood 91: 3593-3600.
Kozyraki, R., P. Verroust, and O. Cases. (2022). Cubilin, the intrinsic factor-vitamin B12 receptor. Vitam Horm 119: 65-119.
Kzhyshkowska, J., S. Mamidi, A. Gratchev, E. Kremmer, C. Schmuttermaier, L. Krusell, G. Haus, J. Utikal, K. Schledzewski, J. Scholtze, and S. Goerdt. (2006). Novel stabilin-1 interacting chitinase-like protein (SI-CLP) is up-regulated in alternatively activated macrophages and secreted via lysosomal pathway. Blood 107: 3221-3228.
Leupin, O., E. Piters, C. Halleux, S. Hu, I. Kramer, F. Morvan, T. Bouwmeester, M. Schirle, M. Bueno-Lozano, F.J. Fuentes, P.H. Itin, E. Boudin, F. de Freitas, K. Jennes, B. Brannetti, N. Charara, H. Ebersbach, S. Geisse, C.X. Lu, A. Bauer, W. Van Hul, and M. Kneissel. (2011). Bone overgrowth-associated mutations in the LRP4 gene impair sclerostin facilitator function. J. Biol. Chem. 286: 19489-19500.
Li, C., K. Zhang, G. Pan, L. Zhang, X. Hu, G. Zhao, C. Deng, M. Tan, C. Li, M. Xu, J. Su, L. Shen, S. Kausar, L. Yang, M.N. Abbas, and H. Cui. (2021). Bmintegrin β1: A broadly expressed molecule modulates the innate immune response of Bombyx mori. Dev Comp Immunol 114: 103869.
Lin, Z., J.Y. Tann, E.T. Goh, C. Kelly, K.B. Lim, J.F. Gao, and C.F. Ibanez. (2015). Structural basis of death domain signaling in the p75 neurotrophin receptor. Elife 4: e11692.
Loppinet, E., H.A. Besser, C.E. Lee, W. Zhang, B. Cui, and C. Khosla. (2023). Targeted Lysosomal Degradation of Secreted and Cell Surface Proteins through the LRP-1 Pathway. J. Am. Chem. Soc. 145: 18705-18710.
May, P. and J. Herz. (2003). LDL receptor-related proteins in neurodevelopment. Traffic 4: 291-301.
May, P., Y.K. Reddy, and J. Herz. (2002). Proteolytic processing of low density lipoprotein receptor-related protein mediates regulated release of its intracellular domain. J. Biol. Chem. 277: 18736-18743.
Meena, V., G. Kaur, R. Joon, V. Shukla, P. Choudhary, J.K. Roy, B. Singh, and A.K. Pandey. (2024). Transcriptome and biochemical analysis in hexaploid wheat with contrasting tolerance to iron deficiency pinpoints multi-layered molecular process. Plant Physiol. Biochem 207: 108336. [Epub: Ahead of Print]
Michishita, M., T. Ikeda, T. Nakashiba, M. Ogawa, K. Tashiro, T. Honjo, K. Doi, S. Itohara, and S. Endo. (2004). Expression of Btcl2, a novel member of Btcl gene family, during development of the central nervous system. Brain Res Dev Brain Res 153: 135-142.
Mishra, S., A. Knupp, M.P. Szabo, C.A. Williams, C. Kinoshita, D.W. Hailey, Y. Wang, O.M. Andersen, and J.E. Young. (2022). The Alzheimer''s gene SORL1 is a regulator of endosomal traffic and recycling in human neurons. Cell Mol Life Sci 79: 162.
Mitsuishi, Y., H. Hasegawa, A. Matsuo, W. Araki, T. Suzuki, S. Tagami, M. Okochi, M. Takeda, R. Roepman, and M. Nishimura. (2010). Human CRB2 inhibits γ-secretase cleavage of amyloid precursor protein by binding to the presenilin complex. J. Biol. Chem. 285: 14920-14931.
Miyazono, K., A. Olofsson, P. Colosetti, and C.H. Heldin. (1991). A role of the latent TGF-beta 1-binding protein in the assembly and secretion of TGF-beta 1. EMBO. J. 10: 1091-1101.
Mizuno, A., T. Toyama, A. Ichikawa, N. Sakai, Y. Yoshioka, Y. Nishito, R. Toga, H. Amesaka, T. Kaneko, K. Arisawa, R. Tsutsumi, Y. Mita, S.I. Tanaka, N. Noguchi, and Y. Saito. (2023). An efficient selenium transport pathway of selenoprotein P utilizing a high-affinity ApoER2 receptor variant and being independent of selenocysteine lyase. J. Biol. Chem. 299: 105009.
Mori, S., T. Ito, H. Takao, F. Shimokawa, and K. Terao. (2023). Optically driven microtools with an antibody-immobilised surface for on-site cell assembly. IET Nanobiotechnol. [Epub: Ahead of Print]
Niclou, S.P., L. Jia, and J.A. Raper. (2000). Slit2 is a repellent for retinal ganglion cell axons. J. Neurosci. 20: 4962-4974.
Nishida-Fukuda, H., R. Araki, M. Shudou, H. Okazaki, Y. Tomono, H. Nakayama, S. Fukuda, T. Sakaue, Y. Shirakata, K. Sayama, K. Hashimoto, M. Detmar, S. Higashiyama, and S. Hirakawa. (2016). Ectodomain Shedding of Lymphatic Vessel Endothelial Hyaluronan Receptor 1 (LYVE-1) Is Induced by Vascular Endothelial Growth Factor A (VEGF-A). J. Biol. Chem. 291: 10490-10500.
Nishimune, H. and K. Shigemoto. (2018). Practical Anatomy of the Neuromuscular Junction in Health and Disease. Neurol Clin 36: 231-240.
Olson, G.E., V.P. Winfrey, K.E. Hill, and R.F. Burk. (2008). Megalin mediates selenoprotein P uptake by kidney proximal tubule epithelial cells. J. Biol. Chem. 283(11): 6854-6860.
P, X., L. Zz, J. Gg, W. Lp, B. Cm, W. Yl, M.F. Chen, and L. W. (2022). The role of LRP1 in Aβ efflux transport across the blood-brain barrier and cognitive dysfunction in diabetes mellitus. Neurochem Int 105417. [Epub: Ahead of Print]
Paul, N.R., G. Jacquemet, and P.T. Caswell. (2015). Endocytic Trafficking of Integrins in Cell Migration. Curr. Biol. 25: R1092-1105.
Polacheck, W.J., M.L. Kutys, J. Yang, J. Eyckmans, Y. Wu, H. Vasavada, K.K. Hirschi, and C.S. Chen. (2017). A non-canonical Notch complex regulates adherens junctions and vascular barrier function. Nature 552: 258-262.
Potla, R., M. Hirano-Kobayashi, H. Wu, H. Chen, A. Mammoto, B.D. Matthews, and D.E. Ingber. (2020). Molecular mapping of transmembrane mechanotransduction through the β1 integrin-CD98hc-TRPV4 axis. J Cell Sci. [Epub: Ahead of Print]
Prevo, R., S. Banerji, J. Ni, and D.G. Jackson. (2004). Rapid plasma membrane-endosomal trafficking of the lymph node sinus and high endothelial venule scavenger receptor/homing receptor stabilin-1 (FEEL-1/CLEVER-1). J. Biol. Chem. 279: 52580-52592.
Pupovac, A. and R. Sluyter. (2016). Roles of extracellular nucleotides and P2 receptors in ectodomain shedding. Cell Mol Life Sci. [Epub: Ahead of Print]
Qi, Q., L. Chen, H. Sun, N. Zhang, J. Zhou, Y. Zhang, X. Zhang, L. Li, D. Li, and L. Wang. (2022). Low-density lipoprotein receptor deficiency reduced bone mass in mice via the c-fos/NFATc1 pathway. Life Sci 310: 121073.
Ray, T.A., K.J. Cochran, and J.N. Kay. (2019). The Enigma of CRB1 and CRB1 Retinopathies. Adv Exp Med Biol 1185: 251-255.
Reiss, M., N. Viebig, S. Brecht, M.N. Fourmaux, M. Soete, M. Di Cristina, J.F. Dubremetz, and D. Soldati. (2001). Identification and characterization of an escorter for two secretory adhesins in Toxoplasma gondii. J. Cell Biol. 152: 563-578.
Romeo, R., K. Glotzbach, A. Scheller, and A. Faissner. (2020). Deletion of LRP1 From Astrocytes Modifies Neuron.al Network Activity in an Model of the Tripartite Synapse. Front Cell Neurosci 14: 567253.
Saint-Jean, B., E. Seveno-Carpentier, C. Alcon, J.M. Neuhaus, and N. Paris. (2010). The cytosolic tail dipeptide Ile-Met of the pea receptor BP80 is required for recycling from the prevacuole and for endocytosis. Plant Cell 22: 2825-2837.
Saouros, S., B. Edwards-Jones, M. Reiss, K. Sawmynaden, E. Cota, P. Simpson, T.J. Dowse, U. Jäkle, S. Ramboarina, T. Shivarattan, S. Matthews, and D. Soldati-Favre. (2005). A novel galectin-like domain from Toxoplasma gondii micronemal protein 1 assists the folding, assembly, and transport of a cell adhesion complex. J. Biol. Chem. 280: 38583-38591.
Sawmynaden, K., S. Saouros, N. Friedrich, J. Marchant, P. Simpson, B. Bleijlevens, M.J. Blackman, D. Soldati-Favre, and S. Matthews. (2008). Structural insights into microneme protein assembly reveal a new mode of EGF domain recognition. EMBO Rep 9: 1149-1155.
Silva, J.P., V.G. Lelianova, Y.S. Ermolyuk, N. Vysokov, P.G. Hitchen, O. Berninghausen, M.A. Rahman, A. Zangrandi, S. Fidalgo, A.G. Tonevitsky, A. Dell, K.E. Volynski, and Y.A. Ushkaryov. (2011). Latrophilin 1 and its endogenous ligand Lasso/teneurin-2 form a high-affinity transsynaptic receptor pair with signaling capabilities. Proc. Natl. Acad. Sci. USA 108: 12113-12118.
Skandalis, S.S. (2023). CD44 Intracellular Domain: A Long Tale of a Short Tail. Cancers (Basel) 15:.
Spille, D.C., E.C. Bunk, C. Thomas, Z. Özdemir, A. Wagner, B.H. Akkurt, M. Mannil, W. Paulus, O.M. Grauer, W. Stummer, V. Senner, and B. Brokinkel. (2023). Protoporphyrin IX (PpIX) Fluorescence during Meningioma Surgery: Correlations with Histological Findings and Expression of Heme Pathway Molecules. Cancers (Basel) 15:.
Suleiman, M., N. Abdulrahman, H. Yalcin, and F. Mraiche. (2018). The role of CD44, hyaluronan and NHE1 in cardiac remodeling. Life Sci 209: 197-201.
Sundararajan, T., A.M. Manzardo, and M.G. Butler. (2018). Functional analysis of schizophrenia genes using GeneAnalytics program and integrated databases. Gene 641: 25-34.
Tepass, U., C. Theres, and E. Knust. (1990). crumbs encodes an EGF-like protein expressed on apical membranes of Drosophila epithelial cells and required for organization of epithelia. Cell 61: 787-799.
Tufail, M. and M. Takeda. (2009). Insect vitellogenin/lipophorin receptors: molecular structures, role in oogenesis, and regulatory mechanisms. J Insect Physiol 55: 87-103.
Urata, Y., W. Saiki, Y. Tsukamoto, H. Sago, H. Hibi, T. Okajima, and H. Takeuchi. (2020). Xylosyl Extension of -Glucose Glycans on the Extracellular Domain of NOTCH1 and NOTCH2 Regulates Notch Cell Surface Trafficking. Cells 9:.
Wang, N., X. Lu, and A.H. Jan Danser. (2025). Vacuolar H-ATPase and Megalin-Mediated Prorenin Uptake: Focus on Elements Beyond the (Pro)Renin Receptor. J Cell Physiol 240: e31518.
Wu, L.L., J.X. Zhou, Y.M. Jia, and H. Leng. (2023). Screening and bioinformatics analysis of senile osteoporosis genes based on GEO database. Eur Rev Med Pharmacol Sci 27: 4857-4864.
Xu, R., M. Zhu, J. Cao, and M. Guo. (2022). Tea Polyphenols Protect the Mammary Gland of Dairy Cows by Enhancing Antioxidant Capacity and Regulating the TGF-β1/p38/JNK Pathway. Metabolites 12:.
Yang, L. and L. Jiang. (2023). The seven rice vacuolar sorting receptors localize to prevacuolar compartments. J Plant Physiol. 291: 154137.
Yi, C., K.Y. Goh, L.W. Wong, A. Ramanujan, K. Tanaka, S. Sajikumar, and C.F. Ibáñez. (2021). Inactive variants of death receptor p75 reduce Alzheimer''s neuropathology by interfering with APP internalization. EMBO. J. 40: e104450.
Yi, S., S. Wang, Q. Zhao, C. Yao, Y. Gu, J. Liu, X. Gu, and S. Li. (2016). miR-sc3, a novel miRNA, promoted Schwann cell proliferation and migration by targeting Astn1. Cell Transplant. [Epub: Ahead of Print]
Yoshida, T., Y. Matsuda, Z. Naito, and T. Ishiwata. (2012). CD44 in human glioma correlates with histopathological grade and cell migration. Pathol Int 62: 463-470.
Yu, Z., L.E. Surface, C.Y. Park, M.A. Horlbeck, G.A. Wyant, M. Abu-Remaileh, T.R. Peterson, D.M. Sabatini, J.S. Weissman, and E.K. O''Shea. (2018). Identification of a transporter complex responsible for the cytosolic entry of nitrogen-containing bisphosphonates. Elife 7:.
Yusuf, B., I. Mukovozov, S. Patel, Y.W. Huang, G.Y. Liu, E.C. Reddy, M. Skrtic, M. Glogauer, and L.A. Robinson. (2021). The neurorepellent, Slit2, prevents macrophage lipid loading by inhibiting CD36-dependent binding and internalization of oxidized low-density lipoprotein. Sci Rep 11: 3614.
Zhang, P., C. Zhou, Q. Jing, Y. Gao, L. Yang, Y. Li, J. Du, X. Tong, and Y. Wang. (2023). Role of APR3 in cancer: apoptosis, autophagy, oxidative stress, and cancer therapy. Apoptosis. [Epub: Ahead of Print]